Automatic matches of the figure's words to Homo sapiens gene names (unchecked): ROS1, CUL3, KEAP1, MTOR, MYC, CD4
Automatic matches of the figure's words to Mus musculus gene names (unchecked): Ros1, Cul3, Keap1, Mtor, Hif1a, Myc, Cd4

Caption: Reactive oxygen species (ROS)-mediated cell signaling in T cells: low/moderate levels of ROS promote mTOR, Myc, and nuclear factor of activated T cell (NFAT) activation which is associated with increased glycolysis and inflammatory response in T cells. ROS levels are regulated by the glutathione pathway (GSH) and NRF2–Keap1–Cul3 trimeric complex. Abrogation of GSH and the trimeric complex, which may cause high levels of ROS, impairs the inflammatory response of T cells. In addition, high ROS and high adenosine monophosphate-activated protein kinase (AMPK) levels inhibit mTOR. It is reported that naïve T cells, CD4+regulatory T cells, and chronically stimulated T cells depend on OXPHOS as their primary metabolism method while CD8+ effector and CD4+ Th1 cells mainly depend on glycolysis. This metabolic switching is controlled by ROS.
Paper: Diverse Roles of Mitochondria in Immune Responses: Novel Insights Into Immuno-Metabolism. Anusha Angajala, et al. Front Immunol. 2018;9:1605. PMC6052888, F8
Pathway figure: Diverse Roles of Mitochondria in Immune Responses: Novel Insights Into Immuno-Metabolism
